Text mining of the figure suggests these Homo sapiens genes: MT-CO2, GLS, PHGDH, FASN

Caption: Overview of metabolic reprogramming in CRC. Metabolic processes and enzymes (emphasized in this review) that are upregulated in CRC cells with a Warburg phenotype are shown in green, while those that are downregulated in CRC are shown in red. Abbreviations: 1CM, one-carbon metabolism; αKG, α-ketoglutarate; ATP, adenosine triphosphate; CAF, cancer-associated fibroblast; COX2, cyclooxygenase-2; CSC, cancer stem cell; ETC, electron transport chain; F6P, fructose-6-phosphate; FA, fatty acid; FADH2, reduced flavin adenine dinucleotide; FAO, fatty acid oxidation; FASN, fatty acid synthase; G6P, glucose-6-phosphate; GDH, glutamate dehydrogenase; Gln, glutamine; GLS, glutaminase; Glu, glutamate; GLUT, glucose transporter; Gly, glycine; GSH, glutathione; Hcy, homocysteine; HDAC, histone deacetylase; HK, hexokinase; LDH5, lactate dehydrogenase5; MCT4, monocarboxylate transporter4; Met, methionine; meTHF, 5,10-methylene THF; MPC, mitochondrial pyruvate carrier; mTHF, 5-methyl THF; NADH, reduced nicotinamide adenine dinucleotide; NADPH, reduced nicotinamide adenine dinucleotide phosphate; OAA, oxaloacetate; OXPHOS, oxidative phosphorylation; PFK, phosphofructokinase; PGE2, prostaglandin E2; PHGDH, phosphoglycerate dehydrogenase; PKM2, pyruvate kinase isozyme M2; PPP, pentose phosphate pathway; SAH, S-adenosyl-L-homocysteine; SAM, S-adenosylmethionine; Ser, serine; TCA cycle, tricarboxylic acid cycle; THF, tetrahydrofolate
Paper: Colorectal Cancer and Metabolism. Rachel E. Brown, et al. Curr Colorectal Cancer Rep. 2018 Dec;14(6):226-241. PMC6690608, F1
Pathway figure: Metabolic reprogramming in CRC
